Possible Homo sapiens genes, matched automatically to the figure's text: DNAJA2

Caption: a Three reactions presumably catalyzed by CYP728B70 to convert miltiradiene to dehydroabietic acid. b Establishing the metabolic pathways in yeast for production of diterpene alcohols and acids. In module 1, rox1, ypl062w, yjl06w4 were knocked out, and ERG9 was down-regulated, and tHMG1, ERG20, BTS1, SaGGPPS were overexpressed to improve the production of GGPP. In module 2, double SmMS-SmCPS1 fusion modules were introduced into the yeast chromosome for the production of miltiradiene. Co-expression of TwCYP728B70 and TwCPR3 leads to the observed production of the derived alcohols and acids.
Paper: Genome of Tripterygium wilfordii and identification of cytochrome P450 involved in triptolide biosynthesis. Lichan Tu, et al. Nat Commun. 2020;11:971. PMC7033203, F4
Pathway figure: Genome of Tripterygium wilfordii and identification of cytochrome P450 involved in triptolide biosynthesis
